glutathione-glutaredoxin redox reactions

Organisms with evidence: Arabidopsis thaliana, Pisum sativum
Source: PlantCyc 17.0

Identifier: GLUT-REDOX-PWY
Pathway class: Reductant Biosynthesis
References: PMID 11297791, 18096061, 12626113, 11858718, 11821065, 11706208, 15557805, 15803403, 15998247, 17460036, 14675753, 9571241

Summary:
General background Thiols play several major roles in the cell; they help maintain the redox balance, keep a reduced environment, fight reactive oxygen and nitrogen species, and they are involved in the detoxification of many other toxins and stress-inducing factors (see glutathione-mediated detoxification ). In most organisms, the major thiol is the tripeptide glutathione (γ-Glu-Cys-Gly, known as GSH). Most of the glutathione pool is kept in its reduced form. For example, in E. coli, the ratio of reduced to oxidized glutathione is 200:1[PMID 11544348]. The functionality of GSH largely depends on its being in a reduced form. About this pathway Oxidative damage to proteins often results in the formation of mixed disulfides within the polypetides. A primary defense against this damage is mediated by the action of GSH-dependent thiol-disulfide oxidoreductases, also called thioltransferases and best known as glutaredoxins (Grx). These proteins reduce the protein disulfide groups back to their native form [PMID 9571241]. Functional glutaredoxins have been identified in poplar. In vitro assays have confirmed the ability of at least one poplar Grx to can transfer electrons to selected enzymes [PMID 12626113] and GSH and glutathione reductase are added to these reactions to maintain a pool of reduced glutaredoxin [PMID 14675753]. The glutaredoxins, which are oxidized during this process, are reduced back to active form with electrons that are donated by reduced GSH molecules. In this reaction, two molecules of the reduced form GSH are oxidized, condensing into the single molecule glutathione disulfide. The disulfide is reduced back into two individual GSH molecules by the action of the enzyme glutathione reductase. Protein structure determination experiments provide evidence that poplar Grx binds to GSH [PMID 12777768, 17460036]. Another redox cycle involving glutathione, which is found in eukaryotic organisms, is described in glutathione-peroxide redox reactions.

Steps:
1. 2 glutathione + an oxidized glutaredoxin => glutathione disulfide + a reduced glutaredoxin (EC 1.8.4; PRODISULFREDUCT-A-RXN; spontaneous)
2. a protein with a disulfide bond + a reduced glutaredoxin => a protein with reduced L-cysteine residues + an oxidized glutaredoxin (EC 1.8.4; RXN0-7271)
   no enzyme is linked to this step in the database
